A KEGG ortholog group

Functional classification
KEGG Orthology (KO) > Brite Hierarchies > Protein families: metabolism > Lipid biosynthesis proteins
KEGG Orthology (KO) > Brite Hierarchies > Protein families: metabolism > Polyketide biosynthesis proteins
Lipid biosynthesis proteins > Polyketide synthase > Modular PKS
Polyketide biosynthesis proteins > Polyketide synthase (PKS) > Modular type I PKS > trans-AT PKS > Bacillanene hybrid PKS-NRPS

Name of this ortholog: bacillaene biosynthesis, polyketide synthase / nonribosomal peptide synthetase PksJ/BaeJ
KEGG ortholog K13611
Symbol: pksJ, baeJ

Genes in model organisms
Bacillus subtilis subsp. subtilis 168: pksJ

Cross-references
COG: COG3321 COG1020 COG0318 COG1028 COG0236

References
Straight PD et al. A singular enzymatic megacomplex from Bacillus subtilis. Proc Natl Acad Sci U S A 104:305-10 (2007) doi:10.1073/pnas.0609073103
Butcher RA et al. The identification of bacillaene, the product of the PksX megacomplex in Bacillus subtilis. Proc Natl Acad Sci U S A 104:1506-9 (2007) doi:10.1073/pnas.0610503104
Chen XH et al. Structural and functional characterization of three polyketide synthase gene clusters in Bacillus amyloliquefaciens FZB 42. J Bacteriol 188:4024-36 (2006) doi:10.1128/JB.00052-06
